Data on one enzyme class from the literature (BRENDA) (part 1 of 2)

Reaction and mechanism:
- reduced flavin + NAD+ = flavin + NADH + H+ (AbeF follows a random-ordered sequence of substrate binding); uncultured bacterium AB1650 [De Silva 2021]
- reduced flavin + NAD+ = flavin + NADH + H+ (BorF proceeds by a sequential ordered kinetic mechanism in which FAD binds first); uncultured bacterium AB1650 [De Silva 2021]
- reduced flavin + NAD+ = flavin + NADH + H+ (FAD reduction by recombinant His10-tagged SMOB-ADP1 follows a random sequential mechanism); Acinetobacter baylyi [Groening 2014]

Natural substrates and products:
- no activity with NADPH; Lactobacillus acidophilus, Lactobacillus acidophilus NCC 533 [Hertzberger 2014]
- the enzyme supplies reduced FADH2 for other enzymes, e.g. the 4-hydroxylphenylacetate 3-monooxygenase HpaB, which contains bound FADH2 and which protects FADH2 from being oxidized by O2, HpaC binds to HpaB without substrate channeling; Escherichia coli [Louie 2003]
- FAD + NAD(P)H -> FADH2 + NAD(P)+; Escherichia coli [Louie 2003]
- FAD + NAD(P)H <=> FADH2 + NAD(P)+; Corynebacterium crenatum [Man 2016]
- FAD + NADH + H+ -> FADH2 + NAD+; Pseudomonas aeruginosa [Chakraborty 2010]
- FAD + NADH + H+ -> FADH2 + NAD+ (HpaC, the small reductase component of the 4-hydroxyphenylacetate 3-monooxygenase. The reductase (HpaC) and the oxygenase component (HpaB) of the monooxygenase are encoded by two different genes. The reductase component uses NADH to catalyze the reduction of a flavin that diffuses to the oxygenase component for oxidation of the substrate by molecular oxygen. HpaC that is recombinantly overproduced in Escherichia coli K12 catalyzes the reduction of free flavins by NADH in preference to NADPH); Escherichia coli [Galan 2000]
- FAD + NADH + H+ <=> FADH2 + NAD+; Lactobacillus johnsonii, Lactobacillus johnsonii NCC 533, Paracoccus denitrificans, Paracoccus denitrificans 1222 [Hertzberger 2014, Sedlacek 2016]
- FAD + NADH <=> FADH2 + NAD+; Acinetobacter baylyi [Groening 2014]
- flavin + NADH + H+ -> reduced flavin + NAD+; uncultured bacterium AB1650, Vibrio harveyi, Photorhabdus luminescens [De Silva 2021, Deeva 2019]
- FMN + NAD(P)H <=> FMNH2 + NAD(P)+; Corynebacterium crenatum [Man 2016]
- FMN + NADH + H+ -> FMNH2 + NAD+; Photobacterium leiognathi, Mycobacterium goodii, Mycobacterium goodii X7B [Nijvipakul 2010, Li 2012]
- FMN + NADH + H+ -> FMNH2 + NAD+ (HpaC, the small reductase component of the 4-hydroxyphenylacetate 3-monooxygenase. The reductase (HpaC) and the oxygenase component (HpaB) of the monooxygenase are encoded by two different genes. The reductase component uses NADH to catalyze the reduction of a flavin that diffuses to the oxygenase component for oxidation of the substrate by molecular oxygen. HpaC that is recombinantly overproduced in Escherichia coli K12 catalyzes the reduction of free flavins by NADH in preference to NADPH); Escherichia coli [Galan 2000]
- FMN + NADH + H+ <=> FMNH2 + NAD+; Lactobacillus johnsonii, Lactobacillus johnsonii NCC 533, Paracoccus denitrificans, Paracoccus denitrificans 1222 [Hertzberger 2014, Sedlacek 2016]
- NADH + flavin -> NAD+ + reduced flavin; Lactobacillus acidophilus, Lactobacillus acidophilus NCC 533 [Hertzberger 2014]
- riboflavin + NADH + H+ -> reduced riboflavin + NAD+; Photobacterium leiognathi [Nijvipakul 2010]
- riboflavin + NADH + H+ -> reduced riboflavin + NAD+ (HpaC, the small reductase component of the 4-hydroxyphenylacetate 3-monooxygenase. The reductase (HpaC) and the oxygenase component (HpaB) of the monooxygenase are encoded by two different genes. The reductase component uses NADH to catalyze the reduction of a flavin that diffuses to the oxygenase component for oxidation of the substrate by molecular oxygen. HpaC that is recombinantly overproduced in Escherichia coli K12 catalyzes the reduction of free flavins by NADH in preference to NADPH); Escherichia coli [Galan 2000]
- riboflavin + NADH + H+ <=> reduced riboflavin + NAD+; Lactobacillus johnsonii, Lactobacillus johnsonii NCC 533 [Hertzberger 2014]

Substrates and products:
- AbeF can reduce FAD, FMN, and riboflavin in vitro and is selective for NADH over NADPH; uncultured bacterium AB1650 [De Silva 2021]
- AbeF can reduce FAD, FMN, and riboflavin in vitro and is selective for NADH over NADPH. BorF proceeds by a sequential ordered kinetic mechanism in which FAD binds first. NADH does not bind BorF in the absence of FAD; uncultured bacterium AB1650 [De Silva 2021]
- enzyme FerA binds FMN and FAD with comparable affinity in an enthalpically driven, entropically opposed process. The reduced flavin is bound more loosely than the oxidized one, enzyme FerA follows a random-ordered sequence of substrate, NADH and FMN, binding. The primary kinetic isotope effects from stereospecif-ically deuterated nicotinamide nucleotides demonstrate that hydride transfer occurs from the pro-S position and contributes to rate limitation for the overall reaction. Only minor structural changes around Arg106 take place upon FMN binding, role of Arg106 and His146 in binding offlavin and NADH, respectively. Riboflavin (dephosphorylated FMN) also binds to the enzyme; Paracoccus denitrificans, Paracoccus denitrificans 1222 [Sedlacek 2016]
- less than 0.3% of enzyme activity remains when NADPH is used as the electron donor instead of NADH; Mycobacterium goodii, Mycobacterium goodii X7B [Li 2012]
- the enzyme has no measureable activity with NADPH; Pseudomonas aeruginosa [Chakraborty 2010]
- the enzyme is also active with FMN and NADPH, cf. EC 1.5.1.30; Corynebacterium crenatum, Corynebacterium crenatum SYPA5-5 [Man 2016]
- the reductase activity requires FMN, flavin adenine dinucleotide (FAD), or riboflavin, that give a similar activity, and is specific for NADH and not NADPH; Lactobacillus johnsonii, Lactobacillus johnsonii NCC 533 [Hertzberger 2014]
- FAD + NADH + H+ -> FADH2 + NAD+; Pseudomonas putida, Vibrio harveyi [Yeo 2009, Deeva 2019]
- FAD + NADH + H+ -> FADH2 + NAD+ (AbeF binds FAD with higher affinity than FADH2); uncultured bacterium AB1650 [De Silva 2021]
- FAD + NADH + H+ -> FADH2 + NAD+ (BorF binds FAD with higher affinity than FADH2); uncultured bacterium AB1650 [De Silva 2021]
- FAD + NADH + H+ -> FADH2 + NAD+ (although the HpaC enzyme can also use NADPH as a substrate, its specific activities on FMN, FAD, and riboflavin are more than 2 orders of magnitude lower than those observed in the presence of NADH. Vmax/Km is 37% compared to the value for the reaction of FMN + NADH); Escherichia coli W [Galan 2000]
- FAD + NADH + H+ -> FADH2 + NAD+ (the relative activity with FAD is approximately 31% of that of FMN as the acceptor); Mycobacterium goodii, Mycobacterium goodii X7B [Li 2012]
- FAD + NADH + H+ -> reduced FADH2 + NAD+; Photorhabdus luminescens [Deeva 2019]
- FAD + NADH + H+ <=> FADH2 + NAD+; Metarhizium rileyi, Metarhizium rileyi CQNr01 [Liu 2014]
- FMN + NADH + H+ -> FMNH2 + NAD+; uncultured bacterium AB1650, Vibrio harveyi, Photorhabdus luminescens [De Silva 2021, Deeva 2019]
- FMN + NADH + H+ -> FMNH2 + NAD+ (the most effective substrates are NADH and FMN. When FMN is added in a 200fold molar excess of the HpaC protein, it becomes completely reduced, suggesting that the flavin dissociates from the protein and behaves as a true substrate rather than as a tightly bound cofactor. Although the HpaC enzyme can also use NADPH as a substrate, its specific activities on FMN, FAD, and riboflavin are more than 2 orders of magnitude lower than those observed in the presence of NADH); Escherichia coli W [Galan 2000]
- FMN + NADH + H+ <=> FMNH2 + NAD+; Metarhizium rileyi, Metarhizium rileyi CQNr01 [Liu 2014]
- FMN + NADH -> FMNH2 + NAD+; Sulfurisphaera tokodaii, Sulfurisphaera tokodaii 7 [Okai 2012]
- FMN + NADH <=> FMNH2 + NAD+; Acinetobacter baylyi, Corynebacterium crenatum [Groening 2014, Man 2016]
- FMN + NADPH <=> FMNH2 + NADP+; Corynebacterium crenatum [Man 2016]
- reduced flavin + NAD+ -> flavin + NADH + H+; [Clostridium] scindens, [Clostridium] scindens JCM 10418, [Clostridium] scindens VPI 12708 [Baron 1995, Franklund 1993]
- riboflavin + NADH + H+ -> reduced riboflavin + NAD+; uncultured bacterium AB1650, Vibrio harveyi, Photorhabdus luminescens [De Silva 2021, Deeva 2019]
- riboflavin + NADH + H+ -> reduced riboflavin + NAD+ (although the HpaC enzyme can also use NADPH as a substrate, its specific activities on FMN, FAD, and riboflavin are more than 2 orders of magnitude lower than those observed in the presence of NADH. Vmax/Km is 70% compared to the value for the reaction of FMN + NADH); Escherichia coli W [Galan 2000]
- riboflavin + NADH + H+ -> reduced riboflavin + NAD+ (the relative activity with riboflavin is approximately 5.8% of that of FMN as the acceptor); Mycobacterium goodii, Mycobacterium goodii X7B [Li 2012]
- riboflavin + NADH <=> reduced riboflavin + NAD+; Acinetobacter baylyi [Groening 2014]

Cofactors:
- no activity with NADPH; Acinetobacter baylyi [Groening 2014]
- the enzyme is selectively for NADH over NADPH; uncultured bacterium AB1650 [De Silva 2021]
- the nicotinamide ribose phosphate part of NAD(P)H plays a major role in binding to Fre, whereas the impact of adenosine phosphate part is negligible; Vibrio harveyi, Photorhabdus luminescens [Deeva 2019]
- FAD; Pseudomonas putida, Lactobacillus acidophilus [Yeo 2009, Hertzberger 2014]
- FAD (contains 1 mol of FAD); [Clostridium] scindens [Baron 1995]
- FADH2; Escherichia coli [Louie 2003]
- FMN; Lactobacillus acidophilus [Hertzberger 2014]
- FMN (each subunit binds one FMN as cofactor); Mycobacterium goodii [Li 2012]
- NAD+; Corynebacterium crenatum, Paracoccus denitrificans, Metarhizium rileyi [Man 2016, Sedlacek 2016, Liu 2014]
- NADH; Escherichia coli, Pseudomonas aeruginosa, Sulfurisphaera tokodaii, Mycobacterium goodii, Lactobacillus acidophilus, Acinetobacter baylyi, Corynebacterium crenatum, Paracoccus denitrificans, Metarhizium rileyi, [Clostridium] scindens, uncultured bacterium AB1650, Vibrio harveyi, Photorhabdus luminescens [Louie 2003, Chakraborty 2010, Okai 2012, Li 2012, Hertzberger 2014, Groening 2014, Man 2016, Sedlacek 2016, Liu 2014, Baron 1995, De Silva 2021, Deeva 2019]
- NADH (HpaC, the small component of the 4-hydroxyphenylacetate 3-monooxygenase, is recombinantly overproduced in Escherichia coli K12 and catalyzes the reduction of free flavins by NADH in preference to NADPH); Escherichia coli [Galan 2000]
- NADH (although the HpaC enzyme can also use NADPH as a substrate, its specific activities on FMN, FAD, and riboflavin are more than 2 orders of magnitude lower than those observed in the presence of NADH); Escherichia coli W [Galan 2000]
- NADH (no activity with NADPH); Pseudomonas putida [Yeo 2009]
- NADH (the enzyme prefers NADH as a substrate); Photobacterium leiognathi [Nijvipakul 2010]
- NADPH; Escherichia coli, Sulfurisphaera tokodaii [Louie 2003, Okai 2012]
- NADPH (although the HpaC enzyme can also use NADPH as a substrate, its specific activities on FMN, FAD, and riboflavin are more than 2 orders of magnitude lower than those observed in the presence of NADH); Escherichia coli W [Galan 2000]
- riboflavin; Lactobacillus acidophilus [Hertzberger 2014]

Metals and ions:
- no effect on enzyme activity by Cl- and NaN3; Acinetobacter baylyi [Groening 2014]
- the enzyme is not susceptible to Ca2+, Mg2+, Mn2+ and Co2+; Mycobacterium goodii [Li 2012]
- copper (contains 1 mol of copper per subunit); [Clostridium] scindens [Baron 1995]
- Cr3+ (slight activation by 1 mM Cr3+); Mycobacterium goodii [Li 2012]
- Iron (contains up to 2 mol of iron per subunit); [Clostridium] scindens [Baron 1995]
- Zn2+ (slight activation by 1 mM Zn2+); Mycobacterium goodii [Li 2012]

Activators (+):
- 2-mercaptoethanol (slightly activating); Acinetobacter baylyi [Groening 2014]
- 4-hydroxyphenylacetic acid C1-HpaH undergoes a substantial conformational change in the presence of 4-hydroxyphenylacetic acid, concomitant with the increase in the rate of flavin reduction; Acinetobacter baumannii [Yuenyao 2018]
- DTT (slightly activating); Acinetobacter baylyi [Groening 2014]
- EDTA; Acinetobacter baylyi [Groening 2014]
- iodoacetamide (slightly activating); Acinetobacter baylyi [Groening 2014]
- PMSF (slightly activating); Acinetobacter baylyi [Groening 2014]
- styrene oxide (slightly activating at 0.1 mM, inhibitory at 0.2 mM); Acinetobacter baylyi [Groening 2014]
- Thiourea (slightly activating); Acinetobacter baylyi [Groening 2014]

Inhibitors (-):
- iodoacetate and iodoacetamide show no inhibition; [Clostridium] scindens [Baron 1995]
- poor inhibition by H2O2; Acinetobacter baylyi [Groening 2014]
- 1,10-phenanthroline; [Clostridium] scindens [Baron 1995]
- 1,10-phenanthroline (2.0 mM, 42% inhibition); [Clostridium] scindens [Franklund 1993]
- Acriflavine; [Clostridium] scindens [Baron 1995]
- Acriflavine (0.2 mg/ml, 87% inhibition, acriflavine is a mixture of 3,6-diamino-10-methylacridinium chloride and 3,6-diaminoacridine); [Clostridium] scindens [Franklund 1993]
- Ag+ (strong inhibition at 1 mM Ag+); Mycobacterium goodii [Li 2012]
- AMP (mixed noncompetitive versus FMN, and competitive versus NADH); Paracoccus denitrificans [Sedlacek 2016]
- Cu2+ (strong inhibition at 1 mM Cu2+); Mycobacterium goodii [Li 2012]
- CuCl2; [Clostridium] scindens [Baron 1995]
- CuCl2 (1.0 mM, 99% inhibition); [Clostridium] scindens [Franklund 1993]
- EDTA; [Clostridium] scindens [Baron 1995]
- EDTA (5.0 mM, 48% inhibition); [Clostridium] scindens [Franklund 1993]
- EGTA; [Clostridium] scindens [Baron 1995]
- Fe2+ (complete inactivation at 0.1 mM, 38% activity remains in presence of 10 mM EDTA); Acinetobacter baylyi [Groening 2014]
- H2O2; Metarhizium rileyi [Liu 2014]
- Hg2+ (strong inhibition at 1 mM Hg2+); Mycobacterium goodii [Li 2012]
- HgCl2; [Clostridium] scindens [Baron 1995]
- HgCl2 (1 mM, 97% inhibition); [Clostridium] scindens [Franklund 1993]
- HpaB (presence and binding of HpaB reduced the enzyme activity of HpaC due to stabilization and reduced oxidation by O2 of FADH2); Escherichia coli [Louie 2003]
- iodoacetate (1.0 mM, 9% inhibition); [Clostridium] scindens [Franklund 1993]
- lumichrome (an FMN analogue completely lacking the ribityl side chain, competitive versus FMN, and mixed noncompetitive versus NADH); Paracoccus denitrificans [Sedlacek 2016]
- MarR auto-inhibition by the C-terminal MarR domain, which might arise from steric hindrance; Acinetobacter baumannii [Yuenyao 2018]
- N-bromosuccinimide; [Clostridium] scindens [Baron 1995]
- N-bromosuccinimide (0.2 mM, 92% inhibition); [Clostridium] scindens [Franklund 1993]
- N-ethylmaleimide; [Clostridium] scindens [Baron 1995]
- N-ethylmaleimide (1.0 mM, 96% inhibition); [Clostridium] scindens [Franklund 1993]
- p-chloromercuriphenyl sulfonic acid (0.2 mM, 95% inhibition); [Clostridium] scindens [Franklund 1993]
- p-chloromercuriphenylsulfonic acid; [Clostridium] scindens [Baron 1995]
- Sodium azide; [Clostridium] scindens [Baron 1995]
- Styrene; Acinetobacter baylyi [Groening 2014]
- styrene oxide (slightly activating at 0.1 mM, inhibitory at 0.2 mM); Acinetobacter baylyi [Groening 2014]
- thioanisole; Acinetobacter baylyi [Groening 2014]
- ZnCl2; [Clostridium] scindens [Baron 1995]
- ZnCl2 (1.0 mM, 73% inhibition); [Clostridium] scindens [Franklund 1993]

Ki:
- 0.049 mM for lumichrome (versus FMN, pH 7.4, 30°C); Paracoccus denitrificans [Sedlacek 2016]
- 0.11 mM for lumichrome (versus NADH, pH 7.4, 30°C); Paracoccus denitrificans [Sedlacek 2016]
- 29 mM for AMP (versus FMN, pH 7.4, 30°C); Paracoccus denitrificans [Sedlacek 2016]
- 35 mM for AMP (versus NADH, pH 7.4, 30°C); Paracoccus denitrificans [Sedlacek 2016]

KM:
- Michaelis-Menten kinetics; Acinetobacter baylyi [Groening 2014]
- bi-substrate kinetic analysis, stopped-flow kinetic measurements, detailed overview; Paracoccus denitrificans [Sedlacek 2016]
- kinetics, binding studies of HpaC and HpaB; Escherichia coli [Louie 2003]
- 0.0008 mM for FAD (recombinant enzyme Fre, pH 7.0, 37°C); Escherichia coli [Louie 2003]
- 0.0021 mM for FMN (pH 7.8, 22°C, the value is obtained with NADH as the electron donor); Escherichia coli W [Galan 2000]
- 0.0021 mM for FMN (pH and temperature not specified in the publication); Escherichia coli [Galan 2000]
- 0.0026 mM for riboflavin (pH 7.8, 22°C, the value is obtained with NADH as the electron donor); Escherichia coli W [Galan 2000]
- 0.0026 mM for riboflavin (pH and temperature not specified in the publication); Escherichia coli [Galan 2000]
- 0.0027 mM for FMN (at 4°C in 50 mM Tris-Cl buffer, pH 8.0); Photobacterium leiognathi [Nijvipakul 2010]
- 0.003 mM for FAD (recombinant enzyme HpaC, pH 7.0, 30°C); Escherichia coli [Louie 2003]
- 0.0031 mM for FAD (pH 7.8, 22°C, the value is obtained with NADH as the electron donor); Escherichia coli W [Galan 2000]
- 0.0031 mM for FAD (pH and temperature not specified in the publication); Escherichia coli [Galan 2000]
- 0.0044 mM for FAD (pH 7.5, 25°C, recombinant enzyme, with NADH); Acinetobacter baylyi [Groening 2014]
- 0.0055 mM for FMN (pH 7.5, 25°C, recombinant enzyme, with NADH); Acinetobacter baylyi [Groening 2014]
- 0.0066 mM for FMN (purified enzyme, at pH 7.0 and 55°C); Mycobacterium goodii [Li 2012]
- 0.008 mM for NADH (pH 7.2, 37°C); Pseudomonas putida [Yeo 2009]
- 0.0084 mM for NADH (with FMN, pH 7.5, 30°C, recombinant enzyme); Corynebacterium crenatum [Man 2016]
- 0.011 mM for riboflavin (pH 7.5, 25°C, recombinant enzyme, with NADH); Acinetobacter baylyi [Groening 2014]
- 0.0141 mM for NADH (with FAD, pH 7.5, 30°C, recombinant enzyme); Corynebacterium crenatum [Man 2016]
- 0.015 mM for NADH (at 4°C in 50 mM Tris-Cl buffer, pH 8.0); Photobacterium leiognathi [Nijvipakul 2010]
- 0.024 mM for NADH (pH 7.5, 25°C, recombinant enzyme, with FAD); Acinetobacter baylyi [Groening 2014]
- 0.03 mM for FMN (pH 7.0, 37°C); Lactobacillus johnsonii [Hertzberger 2014]
- 0.04 mM for NADH (pH 7.8, 22°C, the value is obtained with FMN as electron acceptor); Escherichia coli W [Galan 2000]
- 0.04 mM for NADH (pH and temperature not specified in the publication); Escherichia coli [Galan 2000]
- 0.056 mM for FAD (pH 7.2, 37°C); Pseudomonas putida [Yeo 2009]
- 0.076 mM for NADH (recombinant enzyme HpaC, pH 7.0, 30°C); Escherichia coli [Louie 2003]
- 0.0779 mM for NADH (purified enzyme, at pH 7.0 and 55°C); Mycobacterium goodii [Li 2012]
- 0.183 mM for NADH (recombinant enzyme Fre, pH 7.0, 37°C); Escherichia coli [Louie 2003]

kcat:
- 0.0247 s-1 for NADH (with FMN, pH 7.5, 30°C, recombinant enzyme); Corynebacterium crenatum [Man 2016]
- 0.0357 s-1 for NADH (with FAD, pH 7.5, 30°C, recombinant enzyme); Corynebacterium crenatum [Man 2016]
- 1.7 s-1 for FMN (at 4°C in 50 mM Tris-Cl buffer, pH 8.0); Photobacterium leiognathi [Nijvipakul 2010]
- 178 s-1 for FAD (recombinant enzyme HpaC, pH 7.0, 30°C); Escherichia coli [Louie 2003]
- 178 s-1 for NADH (recombinant enzyme HpaC, pH 7.0, 30°C); Escherichia coli [Louie 2003]
- 21 s-1 for riboflavin (pH 7.5, 25°C, recombinant enzyme, with NADH); Acinetobacter baylyi [Groening 2014]
- 40 s-1 for FAD (recombinant enzyme Fre, pH 7.0, 37°C); Escherichia coli [Louie 2003]
- 40 s-1 for NADH (recombinant enzyme Fre, pH 7.0, 37°C); Escherichia coli [Louie 2003]
- 56 s-1 for FAD (pH 7.5, 25°C, recombinant enzyme, with NADH); Acinetobacter baylyi [Groening 2014]
- 64 s-1 for NADH (pH 7.5, 25°C, recombinant enzyme, with FAD); Acinetobacter baylyi [Groening 2014]
- 7.8 s-1 for FMN (pH 7.5, 25°C, recombinant enzyme, with NADH); Acinetobacter baylyi [Groening 2014]

kcat/KM:
- V(max)/Km-values in 1/min*mg: 33.3 for FMN (with NADH as electron donor), 22.7 for riboflavin (with NADH as electron donor), 12.3 for FAD (with NADH as electron donor); Escherichia coli W [Galan 2000]
- 0.0013 mM-1 s-1 for FAD (pH 7.5, 25°C, recombinant enzyme, with NADH); Acinetobacter baylyi [Groening 2014]
- 0.0014 mM-1 s-1 for FMN (pH 7.5, 25°C, recombinant enzyme, with NADH); Acinetobacter baylyi [Groening 2014]
- 0.0019 mM-1 s-1 for riboflavin (pH 7.5, 25°C, recombinant enzyme, with NADH); Acinetobacter baylyi [Groening 2014]
- 0.0027 mM-1 s-1 for NADH (pH 7.5, 25°C, recombinant enzyme, with FAD); Acinetobacter baylyi [Groening 2014]
- 2.53 mM-1 s-1 for NADH (with FAD, pH 7.5, 30°C, recombinant enzyme); Corynebacterium crenatum [Man 2016]
- 2.94 mM-1 s-1 for NADH (with FMN, pH 7.5, 30°C, recombinant enzyme); Corynebacterium crenatum [Man 2016]

Specific activity:
- activity in a coupled assay of HpaB and HpaC; Escherichia coli [Louie 2003]
- 0.2 µmol/min/mg (crude cell extract, about, with FAD, or FMN, or riboflavin, and NADH, pH 7.0, 37°C); Lactobacillus johnsonii [Hertzberger 2014]
- 0.318 µmol/min/mg (strain W-KO, recombinant enzyme Fre, growth on 4-hydroxyphenylacetate as carbon source); Escherichia coli [Louie 2003]
- 0.6 µmol/min/mg (using riboflavin and NADPH as substrates, at pH 7.0 and 55°C); Mycobacterium goodii [Li 2012]
- 0.8 µmol/min/mg (using FAD and NADPH as substrates, at pH 7.0 and 55°C); Mycobacterium goodii [Li 2012]
- 1.3 µmol/min/mg (using FMN and NADPH as substrates, at pH 7.0 and 55°C); Mycobacterium goodii [Li 2012]
- 189 µmol/min/mg (using FAD and NADH as substrates, at pH 7.0 and 55°C); Mycobacterium goodii [Li 2012]
- 25.1 µmol/min/mg (strain W-KO, recombinant enzyme HpaC, growth on 4-hydroxyphenylacetate as carbon source); Escherichia coli [Louie 2003]
- 36 µmol/min/mg (using riboflavin and NADH as substrates, at pH 7.0 and 55°C); Mycobacterium goodii [Li 2012]
- 617 µmol/min/mg (using FMN and NADH as substrates, at pH 7.0 and 55°C); Mycobacterium goodii [Li 2012]

Function:
- His160 and Arg38 contribute to the catalytic activity and the pH dependence; uncultured bacterium AB1650 [De Silva 2021]
- enzyme structure modelling and structure comparisons. The difference in affinity to flavins could be partly attributed to the absence of the Arg46 in the structure of LuxG. This residue forms a conserved Arg46-Pro47-Phe48-Ser49 segment characteristic to all Fre oxidoreductases as well as to the members of FNR family, but not to LuxG oxidoreductases; Vibrio harveyi, Photorhabdus luminescens [Deeva 2019]
- stabilizing effect of another Paracoccus denitrificans protein, the NAD(P)H:acceptor oxidoreducase FerB, against spontaneous oxidation of the FerA-produced dihydroflavin. The turnover rate for NADH oxidation initiated by the addition of FMN is comparable to that for the native, untagged FerA, indicating that the His tag does not interfere with catalysis. Enzyme active ite structure analysis, overview; Paracoccus denitrificans [Sedlacek 2016]
- evolution (SMOB-ADP1 belongs to the flavin reductases of the HpaC-like subfamily. NAD(P)H:flavin oxidoreductase structure comparisons, overview); Acinetobacter baylyi [Groening 2014]
- evolution (in many luminous species (i.e. Aliivibrio fischeri, Photorhabdus luminescens, and others) not only LuxG, but also Fre-like oxidoreductases are found. Probably, they are not involved in the regulation of bioluminescence in vivo except for in Photorhabdus species which lack luxG gene and apparently compensate oxidoreductase activity by Fre. Phylogenetic analysis, sequence comparisons, and reconstruction of phylogenetic tree. The enzyme belongs to the FNR superfamily. The determined specific residues can play a significant role in the division of oxidoreductases into Fre and LuxG subfamily and the mechanisms of their functioning); Vibrio harveyi, Photorhabdus luminescens [Deeva 2019]
- malfunction (deletion of the encoding genes genes nfr1 and nfr2 in Lactobacillus johnsonii leads to a 40fold reduction of hydrogen peroxide formation. H2O2 production in this mutant can only be restored by in trans complementation of both genes); Lactobacillus johnsonii [Hertzberger 2014]
- malfunction (inhibition of Nox causes a noticeable decrease in the microsclerotium yields. Silencing of Nox decreases the microsclerotium yield by 98.5%, H2O2 and virulence decrease it by 38% and 21.5%, respectively); Metarhizium rileyi [Liu 2014]
- metabolism (in many luminous species (i.e. Aliivibrio fischeri, Photorhabdus luminescens, and others) not only LuxG, but also Fre-like oxidoreductases are found. LuxG enzymes are able to reduce FMN, FAD, and riboflavin with comparable efficiency, whereas for Fre oxidoreductases FAD is a preferred substrate); Vibrio harveyi, Photorhabdus luminescens [Deeva 2019]
- physiological function (the 4-hydroxyphenylacetate 3-monooxygenase from Escherichia coli W is a two-component enzyme encoded by the hpaB and hpaC genes and catalyzes the initial reaction in the degradation of 4-hydroxyphenylacetate, i.e., the introduction of a second hydroxyl group into the benzene nucleus at a position ortho to the existing hydroxyl group, giving rise to 3,4-dihydroxyphenylacetate); Escherichia coli W [Galan 2000]
- physiological function (the conserved NADH-dependent flavin reductase is prominently involved in H2O2 production in Lactobacillus johnsonii, overview); Lactobacillus johnsonii [Hertzberger 2014]
- physiological function (the enzyme Nox is required for microsclerotium differentiation through regulation of intracellular H2O2 concentration. Additionally Nox has a great impact on the virulence in Nomuraea rileyi in cabbage caterpillar); Metarhizium rileyi [Liu 2014]

Enzyme: EC 1.5.1.36: flavin reductase (NADH).
Synonyms: BaiH, DszD, FAD reductase, FerA, flavin mononucleotide reductase, flavin reductase, flavin:NADH oxidoreductase, FMN reductase, Frd188, frd2, fre, HpaC, LJ0548, LJ0549, LJ_0548, LJ_0549, LuxG, NAD(P)H-dependent H2O2-forming flavin reductase, NAD(P)H-flavin oxidoreductase, NAD(P)H:flavin oxidoreductase, NADH-dependent flavin reductase, NADH-flavin oxidoreductase, NADH: flavin oxidoreductase, NADH: flavinoxidore ductase/NADH oxidase, NADH:flavin oxidoreductase, NADH:FMN oxidoreductase, nfr1, nfr2, NOX, Pden2689, SMOB-ADP1
BRENDA pathways: flavin biosynthesis; vitamin B12 metabolism
KEGG pathways: Biosynthesis of secondary metabolites; Biosynthesis of type II polyketide products; Riboflavin metabolism
MetaCyc pathways: 5,6-dimethylbenzimidazole biosynthesis I (aerobic); bacterial bioluminescence; dibenzothiophene desulfurization; two-component alkanesulfonate monooxygenase
Protein:
- Escherichia coli, Pseudomonas aeruginosa, Pseudomonas putida, Sulfurisphaera tokodaii, Sulfurisphaera tokodaii 7, Photobacterium leiognathi, Mycobacterium goodii, Mycobacterium goodii X7B, Corynebacterium crenatum, Corynebacterium crenatum SYPA5-5 [Galan 2000, Chakraborty 2010, Yeo 2009, Okai 2012, Nijvipakul 2010, Li 2012, Man 2016]
- ATCC 11105, genes hpaC and fre encoding the NAD(P)H-flavin oxidoreductase HpaC and the FAD reductase Fre; Escherichia coli [Louie 2003]
- A0A059UEY0; Metarhizium rileyi, Metarhizium rileyi CQNr01 [Liu 2014]
- A0A140NG67; Escherichia coli, Escherichia coli BL21-DE3 [Guo 2021, Muniz-Calvo 2020, Wang 2021]
- abeF (F6LWA7); uncultured bacterium AB1650 [De Silva 2021]
- ACIAD2674 (Q6F936); Acinetobacter baylyi [Groening 2014]
- baiH (P32370); [Clostridium] scindens, [Clostridium] scindens VPI 12708 [Baron 1995, Franklund 1993]
- C1-hpah (Q6Q271); Acinetobacter baumannii [Teanphonkrang 2018, Yuenyao 2018, Sawasdee 2018]
- fre (P43129); Photorhabdus luminescens [Deeva 2019]
- hpaC (Q57501); Escherichia coli W [Prieto 1994, Galan 2000]
- luxG (B2XS34), fre (P43127); Vibrio harveyi [Deeva 2019]
- nfr1 (Q74HL7), nfr2 (Q74HL8) (genes LJ_0548 and LJ_0549, or nfr1 and nfr2, encoding the subunits 1 and 2 of the enzyme); Lactobacillus johnsonii, Lactobacillus johnsonii NCC 533 [Hertzberger 2014]
- nfr1 (Q74HL7), nfr2 (Q74HL8) (nfr1 (Q74HL7): subunit 1; nfr2 (Q74HL8): subunit 2); Lactobacillus acidophilus, Lactobacillus acidophilus NCC 533 [Hertzberger 2014]
- Pden_2689 (A1B5I2); Paracoccus denitrificans, Paracoccus denitrificans 1222 [Sedlacek 2016]

References:
[Prieto 1994] Prieto, M.A.; Garcia, J.L. Molecular characterization of 4-hydroxyphenylacetate 3-hydroxylase of Escherichia coli. A two-protein component enzyme (1994), J. Biol. Chem., 269, 22823-22829.
[Galan 2000] Galan, B.; Diaz, E.; Prieto, M.A.; Garcia, J.L. Functional analysis of the small component of the 4-hydroxyphenylacetate 3-monooxygenase of Escherichia coli W: a prototype of a new flavin:NAD(P)H reductase subfamily (2000), J. Bacteriol., 182, 627-636.
[Louie 2003] Louie, T.M.; Xie, X.S.; Xun, L. Coordinated production and utilization of FADH2 by NAD(P)H-flavin oxidoreductase and 4-hydroxyphenylacetate 3-monooxygenase (2003), Biochemistry, 42, 7509-7517.
[Chakraborty 2010] Chakraborty, S.; Ortiz-Maldonado, M.; Entsch, B.; Ballou, D.P. Studies on the mechanism of p-hydroxyphenylacetate 3-hydroxylase from Pseudomonas aeruginosa: a system composed of a small flavin reductase and a large flavin-dependent oxygenase (2010), Biochemistry, 49, 372-385.
[Yeo 2009] Yeo, Y.J.; Shin, S.; Lee, S.G.; Park, S.; Jeong, Y.J. Production, purification, and characterization of soluble NADH-flavin Oxidoreductase (StyB) from Pseudomonas putida SN1 (2009), J. Microbiol. Biotechnol., 19, 362-367.
[Okai 2012] Okai, M.; Ohtsuka, J.; Asano, A.; Guo, L.; Miyakawa, T.; Miyazono, K.; Nakamura, A.; Okada, A.; Zheng, H.; Kimura, K.; Nagata, K.; Tanokura, M. High pressure refolding, purification, and crystallization of flavin reductase from Sulfolobus tokodaii strain 7 (2012), Protein Expr. Purif., 84, 214-218.
[Nijvipakul 2010] Nijvipakul, S.; Ballou, D.P.; Chaiyen, P. Reduction kinetics of a flavin oxidoreductase LuxG from Photobacterium leiognathi (TH1): half-sites reactivity (2010), Biochemistry, 49, 9241-9248.
[Li 2012] Li, Q.; Feng, J.; Gao, C.; Li, F.; Yu, C.; Meng, L.; Zhang, Z.; Ma, C.; Gu, L.; Wu, G.; Xu, P. Purification and characterization of a flavin reductase from the biodesulfurizing bacterium Mycobacterium goodii X7B (2012), Process Biochem., 47, 1144-1149.
[Hertzberger 2014] Hertzberger, R.; Arents, J.; Dekker, H.L.; Pridmore, R.D.; Gysler, C.; Kleerebezem, M.; de Mattos, M.J. H(2)O(2) production in species of the Lactobacillus acidophilus group a central role for a novel NADH-dependent flavin reductase (2014), Appl. Environ. Microbiol., 80, 2229-2239 .
[Groening 2014] Groening, J.A.; Kaschabek, S.R.; Schloemann, M.; Tischler, D. A mechanistic study on SMOB-ADP1 an NADH flavin oxidoreductase of the two-component styrene monooxygenase of Acinetobacter baylyi ADP1 (2014), Arch. Microbiol., 196, 829-845 .
[Man 2016] Man, Z.; Rao, Z.; Xu, M.; Guo, J.; Yang, T.; Zhang, X.; Xu, Z. Improvement of the intracellular environment for enhancing L-arginine production of Corynebacterium glutamicum by inactivation of H2O2-forming flavin reductases and optimization of ATP supply (2016), Metab. Eng., 38, 310-321 .
[Sedlacek 2016] Sedlacek, V.; Klumpler, T.; Marek, J.; Kucera, I. Biochemical properties and crystal structure of the flavin reductase FerA from Paracoccus denitrificans (2016), Microbiol. Res., 188-189, 9-22 .
[Liu 2014] Liu, J.; Yin, Y.; Song, Z.; Li, Y.; Jiang, S.; Shao, C.; Wang, Z. NADH flavin oxidoreductase/NADH oxidase and ROS regulate microsclerotium development in Nomuraea rileyi (2014), World J. Microbiol. Biotechnol., 30, 1927-1935 .
[Baron 1995] Baron, S.; Hylemon, P. Expression of the bile acid-inducible NADH flavin oxidoreductase gene of Eubacterium sp. VPI 12708 in Escherichia coli (1995), Biochim. Biophys. Acta, 1249, 145-154 .
[Franklund 1993] Franklund, C.; Baron, S.; Hylemon, P. Characterization of the baiH gene encoding a bile acid-inducible NADH flavin oxidoreductase from Eubacterium sp. strain VPI 12708 (1993), J. Bacteriol., 175, 3002-3012 .
[Teanphonkrang 2018] Teanphonkrang, S.; Janke, S.; Chaiyen, P.; Sucharitakul, J.; Suginta, W.; Khunkaewla, P.; Schuhmann, W.; Ruff, A.; Schulte, A. Tuned amperometric detection of reduced beta-nicotinamide adenine dinucleotide by allosteric modulation of the reductase component of the p-hydroxyphenylacetate hydroxylase immobilized within a redox polymer (2018), Anal. Chem., 90, 5703-5711 .
[Yuenyao 2018] Yuenyao, A.; Petchyam, N.; Kamonsutthipaijit, N.; Chaiyen, P.; Pakotiprapha, D. Crystal structure of the flavin reductase of Acinetobacter baumannii p-hydroxyphenylacetate 3-hydroxylase (HPAH) and identification of amino acid residues underlying its regulation by aromatic ligands (2018), Arch. Biochem. Biophys., 653, 24-38 .
[De Silva 2021] De Silva, A.; Sehgal, R.; Kim, J.; Bellizzi, J.I. Steady-state kinetic analysis of halogenase-supporting flavin reductases BorF and AbeF reveals different kinetic mechanisms (2021), Arch. Biochem. Biophys., 704, 108874 .
[Guo 2021] Guo, D.; Fu, X.; Sun, Y.; Li, X.; Pan, H. De novo biosynthesis of tyrosol acetate and hydroxytyrosol acetate from glucose in engineered Escherichia coli (2021), Enzyme Microb. Technol., 150, 109886 .
[Muniz-Calvo 2020] Muniz-Calvo, S.; Bisquert, R.; Puig, S.; Guillamon, J.M. Overproduction of hydroxytyrosol in Saccharomyces cerevisiae by heterologous overexpression of the Escherichia coli 4-hydroxyphenylacetate 3-monooxygenase (2020), Food Chem., 308, 125646 .
[Sawasdee 2018] Sawasdee, K.; Sucharitakul, J.; Dhammaraj, T.; Niamsiri, N.; Chaiyen, P.; Prapainop, K. Encapsulation of the reductase component of p-hydroxyphenylacetate hydroxylase in poly(lactide-co-glycolide) nanoparticles by three different emulsification techniques (2018), IET Nanobiotechnol., 12, 423-428 .
[Wang 2021] Wang, L.; Ma, X.; Ruan, H.; Chen, Y.; Gao, L.; Lei, T.; Li, Y.; Gui, L.; Guo, L.; Xia, T.; Wang, Y. Optimization of the biosynthesis of B-ring ortho-hydroxylated flavonoids using the 4-hydroxyphenylacetate 3-hydroxylase complex (HpaBC) of Escherichia coli (2021), Molecules, 26, 2919 .
[Deeva 2019] Deeva, A.; Zykova, E.; Nemtseva, E.; Kratasyuk, V. Functional divergence between evolutionary-related LuxG and Fre oxidoreductases of luminous bacteria (2019), Proteins, 87, 723-729 .